GAGE4 (G antigen 4)
Signalling relations curated in SPIKE. Organism: Homo sapiens.

Interacts with: GMCL2 (Y2H) [PMID 17145710]